Organism: Homo sapiens
Location: Cell membrane; Multi-pass membrane protein
General function: Involved in ion channel activity
Specific function: Receptor-activated non-selective calcium permeant cation channel involved in detection of noxious chemical and thermal stimuli. Seems to mediate proton influx and may be involved in intracellular acidosis in nociceptive neurons. May be involved in mediation of inflammatory pain and hyperalgesia. Sensitized by a phosphatidylinositol second messenger system activated by receptor tyrosine kinases, which involves PKC isozymes and PCL
Domains: Ank (PF00023)

Associated metabolites:
Calcium; alpha-Linolenic acid (PMID 17139284, 17016423); Eicosapentaenoic acid (PMID 17038422); Aspartame (PMID 17567713); Resiniferatoxin

Gene Ontology:
Component: integral to membrane; intrinsic to membrane; membrane part; cell part
Function: ion channel activity; substrate-specific transmembrane transporter activity; ion transmembrane transporter activity; transmembrane transporter activity; transporter activity
Process: ion transport; transport; establishment of localization

References:
PMID 15489334, PMID 11230166, PMID 16625196, PMID 11050376, PMID 11243859, PMID 11226139, PMID 12077606, PMID 14987252, PMID 14996838

Protein: Transient receptor potential cation channel subfamily V member 1 (gene TRPV1, UniProt Q8NER1, HMDBP02234, locus 17p13.2); also called Capsaicin receptor, OTRPC1, Osm-9-like TRP channel 1, TrpV1, Vanilloid receptor 1